Pathway: phospholipid metabolism
Organism: Chlamydia trachomatis serovar D (strain ATCC VR-885 / DSM 19411 / UW-3/Cx)

Class: Lipid metabolism

Member: Phosphate acyltransferase, gene plsX (CT_811), UniProt O84817, EC 2.3.1.274
  a fatty acyl-[ACP] + phosphate = an acyl phosphate + holo-[ACP] [RHEA:42292]
  Location: Cytoplasm
  Function: Catalyzes the reversible formation of acyl-phosphate (acyl-PO(4)) from acyl-[acyl-carrier-protein] (acyl-ACP). This enzyme utilizes acyl-ACP as fatty acyl donor, but not acyl-CoA.
  Evidence for the pathway: by sequence model
